Organism: Pseudomonas aeruginosa PAO1
Location: Cytoplasmic Membrane
General function: signal transduction, phosphorelay signal transduction system, phosphorylation
Specific function: phosphorelay sensor kinase activity, signal transducer activity, protein histidine kinase activity, transferase activity, transferring phosphorus-containing groups

Gene Ontology:
Component: membrane; integral component of membrane
Function: phosphorelay sensor kinase activity; signal transducer activity; protein histidine kinase activity; transferase activity, transferring phosphorus-containing groups
Process: signal transduction; phosphorelay signal transduction system; phosphorylation

Protein: CzcS (czcS, PA2524)